Relations of Homo sapiens PRMT5 in PhosphoSitePlus, through Pathway Commons

PRMT5 has its phosphorylation controlled by AURKA [PMID 37370099]; JAK2 [PMID 20197548, 20472827, 20541703, 21316606]; ROCK1 [PMID 28074910, 36232624]; SRC [PMID 32759981]; STK11 [PMID 30289978].